Pathway figure: Peptide neuromodulation in invertebrate model systems
Paper: Peptide neuromodulation in invertebrate model systems. Paul H. Taghert, et al. Neuron. ;76(1):82-97. PMC3466441, F1
Possible Homo sapiens genes, matched automatically to the figure's text: EN2, EN1, PDF
Possible Mus musculus genes, matched automatically to the figure's text: En2, En1, mn, Pdf

Caption: A. In the mollusk Aplysia, feedforward mechanisms coordinate neuropeptide modulation of feeding circuitry. Satiation is signaled by sensory afferents from the gut (here symbolized by EN1 and EN2, blue). EN1 signaling is mediated in part by the NPY homologue apNPY that modulates many different elements including the B20 interneuron to switch from ingestion to egestion modes. A parallel feedforward pathway is mediated by EN2 afferents to activate the B18 interneuron (red) which also releases apNPY to augment the ingestion-to-egestion switch. Adapted from .B. In the mollusk Aplysia, feedforward mechanisms provide neuropeptide-mediated compensation in feed circuitry. The allatotropin-related peptide (ATRP) is released centrally by the CBI-4 interneuron (blue) shortening protraction duration, but it also increases the rate of protraction motorneurons (MN, red). By this feedforward mechanism, MNs release ATRP (and another neuropeptide, MM) to increase muscle contraction amplitude and so compensate for the effect of a decreased duration.C. In Drosophila, a feedforward mechanism is suggested by the arrangement of neuropeptide PDF signals to modulate circadian neural circuits. Genetic experiments suggest both the large LNv (blue) and the small LNv (red) contribute to coordination of daily locomotor rhythms under the influence of light and dark. Pharmacology and expression studies indicate the existence of a direct and an indirect (feedforward) PDF pathway to help synchronize other pacemakers in the circuit.
